Progeldanamycin
KEGG compound C15823

[Properties]
Formula: C27H41NO6
Exact mass: 475.2934
Mol weight: 475.6175
Sequence: 0 Ahb  1 Mte  2 Mxk  3 Mtd  4 Mtk  5 Mxe  6 Mad  7 Mtn
Type: PK
Organism: Streptomyces hygroscopicus
Gene: 1-3 HbmAI [UP:Q49BE1]; 4-5 HbmAII [UP:Q49BE0]; 6-7 HbmAIII [UP:Q49BD9]

[Cross-references]
PubChem: 47205148
ChEBI: 80108
